Pathway figure: Proposed model for the dual role of the endocannabinoid-mediated pathway in regulation of peripheral metabolic and central appetitive processes in liver and hypothalamus
Paper: Food for thought: endocannabinoid modulation of lipogenesis. Aron H. Lichtman, et al. J Clin Invest. 2005 May 2;115(5):1130-1133. PMC1087183, F1
Text mining of the figure suggests these Homo sapiens genes: BCL2A1, SREBF1, FAAH, FAS

Caption: Proposed model for the dual role of the endocannabinoid-mediated pathway in regulation of peripheral metabolic and central appetitive processes in liver and hypothalamus. In liver (left), a high-fat diet leads to increased CB1 levels as well as increased levels of anandamide, the latter of which result from decreased activity of FAAH, the primary enzyme responsible for this endocannabinoid’s catabolism. CB1 stimulation increases expression of the transcription factor SREBP-1c and its associated enzymes, ACC1 and FAS. Stimulation of this pathway leads to a functional increase in the rate of de novo fatty acid synthesis in liver and the increased occurrence of fatty liver and obesity. Through either direct or indirect mechanisms, this pathway also regulates plasma levels of hormones associated with metabolism and feeding, including insulin, leptin, and adiponectin. These altered levels of hormones may negatively affect feeding behavior and metabolism. For example, exogenous administration of leptin leads to decreased levels of anandamide and 2-AG in the hypothalamus and consequently inhibits feeding behavior. Conversely, stimulation of CB1 in the hypothalamus (right) activates SREBP-1c and FAS, which leads to a hyperphagic response to a high-carbohydrate meal following a fast. Disruption of CB1signaling through the use of CB1_/_ mice or SR141716 (Rimonabant) administration blocks both pathways, leading to a net effect of decreased fatty acid production and prevention of hyperphagia.
